EC 2.3.1.251: lipid IVA palmitoyltransferase (BRENDA)
Synonyms: crcA, lipid A palmitoyltransferase, PA1343, PagP

Protein in Escherichia coli: pagP (P37001) [Iyer 2015, Bishop 2000, Hwang 2002, Cuesta-Seijo 2010]
Natural substrates and products in Escherichia coli: 1-palmitoyl-2-acyl-sn-glycero-3-phosphocholine + 3-O-deacyl lipid X -> 2-acyl-sn-glycero-3-phosphocholine + lipid X [Bishop 2000]; 1-palmitoyl-2-acyl-sn-glycero-3-phosphocholine + hexa-acyl lipid A -> 2-acyl-sn-glycero-3-phosphocholine + hepta-acyl lipid A [Bishop 2000]; 1-palmitoyl-2-acyl-sn-glycero-3-phosphocholine + lipid IVA -> 2-acyl-sn-glycero-3-phosphocholine + lipid IVB [Bishop 2000]; PagP transfers a palmitate residue from the sn-1 position of a phospholipid to the N-linked hydroxymyristate on the proximal unit of lipid A or its precursors with a strong preference for palmitate in the sn1 position. No substrates: sn-1-palmitoyl-2-lyso-phosphatidylcholine or the sn-2/sn-3 isomer of dipalmitoyl phosphatidylcholine [Bishop 2000]
Substrates and products in Escherichia coli: 1-oleoyl-2-palmitoyl-sn-glycero-3-phosphocholine + hexa-acyl lipid A -> 2-palmitoyl-sn-glycero-3-phosphocholine + hepta-acyl lipid A [Bishop 2000]; 1-palmitoyl-2-oleoyl-sn-glycero-3-phosphocholine + hexa-acyl lipid A -> 2-oleoyl-sn-glycero-3-phosphocholine + hepta-acyl lipid A [Bishop 2000]; 1-palmitoyl-2-oleoyl-sn-glycero-3-phosphoethanolamine + hexa-acyl lipid A -> 2-oleoyl-sn-glycero-3-phosphoethanolamine + hepta-acyl lipid A [Bishop 2000]; 1-palmitoyl-2-palmitoyl-sn-glycero-3-phosphocholine + hexa-acyl lipid A -> 2-palmitoyl-sn-glycero-3-phosphocholine + hepta-acyl lipid A [Bishop 2000]; 1-palmitoyl-2-palmitoyl-sn-glycero-3-phosphoserine + hexa-acyl lipid A -> 2-palmitoyl-sn-glycero-3-phosphoserine + hepta-acyl lipid A [Bishop 2000]; PagP measures the palmitoyl group with an internal hydrocarbon ruler that is formed in the interior of the eightstranded antiparallel beta barrel. Phospholipid access occurs at the crenel present between strands F and G so the phospholipid head group can remain exposed to the cell exterior while the lipid acyl chain remains in a predominantly hydrophobic environment as it translocates to the protein interior [Cuesta-Seijo 2010]
Specific activity in Escherichia coli: 7.2 µmol/min/mg (substrate 1-palmitoyl-2-oleoyl-sn-glycero-3-phosphoethanolamine, pH 8.0, temperature not specified in the publication) [Bishop 2000]; 9.7 µmol/min/mg (substrate 1-oleoyl-2-palmitoyl-sn-glycero-3-phosphocholine, pH 8.0, temperature not specified in the publication) [Bishop 2000]; 18.2 µmol/min/mg (substrate 1-palmitoyl-2-palmitoyl-sn-glycero-3-phosphoserine, pH 8.0, temperature not specified in the publication) [Bishop 2000]; 23.3 µmol/min/mg (substrate 1-palmitoyl-2-palmitoyl-sn-glycero-3-phosphocholine, pH 8.0, temperature not specified in the publication) [Bishop 2000]; 29.6 µmol/min/mg (substrate 1-palmitoyl-2-oleoyl-sn-glycero-3-phosphocholine, pH 8.0, temperature not specified in the publication) [Bishop 2000]
Localisation in Escherichia coli: membrane (outer membrane) [Bishop 2000]
Variants in Escherichia coli: L57Q (mutation leads to destabilizization by about 3.5 kcal/mol) [Iyer 2015]; S91K (mutation leads to stabilizization by about 3.0 kcal/mol) [Iyer 2015]
Subunits in Escherichia coli: dimer (2 * 20000, His-tagged protein, SDS-PAGE) [Bishop 2000]
Molecular weight in Escherichia coli: 20000 Da (2 * 20000, His-tagged protein, SDS-PAGE) [Bishop 2000]; 40000 Da (His-tagged protein, treated with glutaraldehyde) [Bishop 2000]
Crystal structure in Escherichia coli: molecular dynamics simulation and comparison of Salmonella typhimurium and Escherichia coli enzymes. In vitro lipase activity of the Salmonella enzyme is 15-20fold higher than for the Escherichia coli enzyme. Protein stability correlates inversely with activity: the Escherichia coli PagP equilibrium free energy is 2fold higher [Iyer 2015]; solution NMR spectroscopy of PagP in both dodecylphosphocholine and n-octyl-beta-D-glucoside detergent micelles. PagP consists of an eight-stranded anti-parallel beta-barrel preceded by an amphipathic alpha-helix. The beta-barrel is well defined, whereas the loops connecting individual beta-strands show considerable mobility. Three amino acid residues critical for enzymatic activity localize to extracellular loops near the membrane interface. The active site of PagP is situated on the outer surface of the outer membrane [Hwang 2002]; crystal structure of PagP in an SDS /2-methyl-2,4-pentanediol cosolvent system, to 1.4 A resolution. Phospholipid access occurs at the crenel present between strands F and G [Cuesta-Seijo 2010]
Names used in Escherichia coli: PagP [Bishop 2000]

Protein in Salmonella enterica subsp. enterica serovar Typhimurium: studied in [Iyer 2015, Kawasaki 2005]; pagP (Q8ZR06) [Bishop 2000]
Natural substrates and products in Salmonella enterica subsp. enterica serovar Typhimurium: 1-palmitoyl-2-acyl-sn-glycero-3-phosphocholine + 3-O-deacyl lipid X -> 2-acyl-sn-glycero-3-phosphocholine + lipid X [Bishop 2000]; 1-palmitoyl-2-acyl-sn-glycero-3-phosphocholine + hexa-acyl lipid A -> 2-acyl-sn-glycero-3-phosphocholine + hepta-acyl lipid A [Bishop 2000]; 1-palmitoyl-2-acyl-sn-glycero-3-phosphocholine + lipid IVA -> 2-acyl-sn-glycero-3-phosphocholine + lipid IVB [Bishop 2000]; PagP transfers a palmitate residue from the sn-1 position of a phospholipid to the N-linked hydroxymyristate on the proximal unit of lipid A or its precursors with a strong preference for palmitate in the sn1 position. No substrates: sn-1-palmitoyl-2-lyso-phosphatidylcholine or the sn-2/sn-3 isomer of dipalmitoyl phosphatidylcholine [Bishop 2000]
Substrates and products in Salmonella enterica subsp. enterica serovar Typhimurium: 1-oleoyl-2-palmitoyl-sn-glycero-3-phosphocholine + hexa-acyl lipid A -> 2-palmitoyl-sn-glycero-3-phosphocholine + hepta-acyl lipid A [Bishop 2000]; 1-palmitoyl-2-oleoyl-sn-glycero-3-phosphocholine + hexa-acyl lipid A -> 2-oleoyl-sn-glycero-3-phosphocholine + hepta-acyl lipid A [Bishop 2000]; 1-palmitoyl-2-oleoyl-sn-glycero-3-phosphoethanolamine + hexa-acyl lipid A -> 2-oleoyl-sn-glycero-3-phosphoethanolamine + hepta-acyl lipid A [Bishop 2000]; 1-palmitoyl-2-palmitoyl-sn-glycero-3-phosphocholine + hexa-acyl lipid A -> 2-palmitoyl-sn-glycero-3-phosphocholine + hepta-acyl lipid A [Bishop 2000]; 1-palmitoyl-2-palmitoyl-sn-glycero-3-phosphoserine + hexa-acyl lipid A -> 2-palmitoyl-sn-glycero-3-phosphoserine + hepta-acyl lipid A [Bishop 2000]
Specific activity in Salmonella enterica subsp. enterica serovar Typhimurium: 7.2 µmol/min/mg (substrate 1-palmitoyl-2-oleoyl-sn-glycero-3-phosphoethanolamine, pH 8.0, temperature not specified in the publication) [Bishop 2000]; 9.7 µmol/min/mg (substrate 1-oleoyl-2-palmitoyl-sn-glycero-3-phosphocholine, pH 8.0, temperature not specified in the publication) [Bishop 2000]; 18.2 µmol/min/mg (substrate 1-palmitoyl-2-palmitoyl-sn-glycero-3-phosphoserine, pH 8.0, temperature not specified in the publication) [Bishop 2000]; 23.3 µmol/min/mg (substrate 1-palmitoyl-2-palmitoyl-sn-glycero-3-phosphocholine, pH 8.0, temperature not specified in the publication) [Bishop 2000]; 29.6 µmol/min/mg (substrate 1-palmitoyl-2-oleoyl-sn-glycero-3-phosphocholine, pH 8.0, temperature not specified in the publication) [Bishop 2000]
Localisation in Salmonella enterica subsp. enterica serovar Typhimurium: membrane (outer membrane) [Bishop 2000]
Variants in Salmonella enterica subsp. enterica serovar Typhimurium: K91S (mutation leads to 2fold reduction in the protein stability by about 3.45 kcal/mol) [Iyer 2015]; Q57L (presence of Leu confers an added 2.2 kcal/mol stabilization) [Iyer 2015]
Subunits in Salmonella enterica subsp. enterica serovar Typhimurium: dimer (2 * 20000, His-tagged protein, SDS-PAGE) [Bishop 2000]
Molecular weight in Salmonella enterica subsp. enterica serovar Typhimurium: 20000 Da (2 * 20000, His-tagged protein, SDS-PAGE) [Bishop 2000]; 40000 Da (His-tagged protein, treated with glutaraldehyde) [Bishop 2000]
Crystal structure in Salmonella enterica subsp. enterica serovar Typhimurium: molecular dynamics simulation and comparison of Salmonella typhimurium and Escherichia coli enzymes. In vitro lipase activity of the Salmonella enzyme is 15-20fold higher than for the Escherichia coli enzyme. Protein stability correlates inversely with activity: the Escherichia coli PagP equilibrium free energy is 2fold higher [Iyer 2015]
Application in Salmonella enterica subsp. enterica serovar Typhimurium: synthesis (deacylated lipid A, deacylated and palmitoylated lipid A, and palmitoylated lipid A species are generated in Escherichia coli cells heterologously expressing salmonellae lipid A 3-O-deacylase PagL and/or PagP, and then purified by sequential thin-layer chromatography. The purified lipid A species show m/z values that correspond to single lipid A species on mass spectrometry analysis. The modified lipid A species show reduced ability to induce cellular signaling through Toll-like receptor 4) [Kawasaki 2005]
Names used in Salmonella enterica subsp. enterica serovar Typhimurium: lipid A palmitoyltransferase [Bishop 2000]; PagP [Bishop 2000]

Protein in Pseudomonas aeruginosa: PA1343 (Q9I401) [Thaipisuttikul 2014]
Substrates and products in Pseudomonas aeruginosa: 1-palmitoyl-2-acyl-sn-glycero-3-phosphocholine + hexa-acyl lipid A -> 2-acyl-sn-glycero-3-phosphocholine + hepta-acyl lipid A [Thaipisuttikul 2014]; 1-palmitoyl-2-acyl-sn-glycero-3-phosphocholine + lipid IVA -> 2-acyl-sn-glycero-3-phosphocholine + lipid IVB [Thaipisuttikul 2014]; enzyme from Pseudomonas aeruginosa transfers palmitates to the lipid A C-3' positions [Thaipisuttikul 2014]
Activators (+) in Pseudomonas aeruginosa: Cyfos-7 (phospholipase activity for PagP depends on presence of Triton X-100, dodecylmaltoside, or Cyfos-7 in decreasing order of specific activity) [Thaipisuttikul 2014]; dodecylmaltoside (phospholipase activity for PagP depends on presence of Triton X-100, dodecylmaltoside, or Cyfos-7 in decreasing order of specific activity) [Thaipisuttikul 2014]; Triton X-100 (phospholipase activity for PagP depends on presence of Triton X-100, dodecylmaltoside, or Cyfos-7 in decreasing order of specific activity. Triton X-100 participates as a substrate in the palmitoyltransferase reaction) [Thaipisuttikul 2014]
Variants in Pseudomonas aeruginosa: D84A (mutation does not alter protein function) [Thaipisuttikul 2014]; D84N (mutation does not alter protein function) [Thaipisuttikul 2014]; D86A (mutation does not alter protein function) [Thaipisuttikul 2014]; D86N (mutation does not alter protein function) [Thaipisuttikul 2014]; H35F (loss of catalytic activity) [Thaipisuttikul 2014]; H35N (loss of catalytic activity) [Thaipisuttikul 2014]; H45F (mutation does not alter protein function) [Thaipisuttikul 2014]; S85A (mutation does not alter protein function) [Thaipisuttikul 2014]; S85G (mutation does not alter protein function) [Thaipisuttikul 2014]; S87A (mutation does not alter protein function) [Thaipisuttikul 2014]; S87G (mutation does not alter protein function) [Thaipisuttikul 2014]
Names used in Pseudomonas aeruginosa: PA1343 [Thaipisuttikul 2014]

Protein in Salmonella enterica subsp. enterica serovar Typhimurium ATCC 700720: pagP (Q8ZR06) [Bishop 2000]
Natural substrates and products in Salmonella enterica subsp. enterica serovar Typhimurium ATCC 700720: 1-palmitoyl-2-acyl-sn-glycero-3-phosphocholine + 3-O-deacyl lipid X -> 2-acyl-sn-glycero-3-phosphocholine + lipid X [Bishop 2000]; 1-palmitoyl-2-acyl-sn-glycero-3-phosphocholine + hexa-acyl lipid A -> 2-acyl-sn-glycero-3-phosphocholine + hepta-acyl lipid A [Bishop 2000]; 1-palmitoyl-2-acyl-sn-glycero-3-phosphocholine + lipid IVA -> 2-acyl-sn-glycero-3-phosphocholine + lipid IVB [Bishop 2000]; PagP transfers a palmitate residue from the sn-1 position of a phospholipid to the N-linked hydroxymyristate on the proximal unit of lipid A or its precursors with a strong preference for palmitate in the sn1 position. No substrates: sn-1-palmitoyl-2-lyso-phosphatidylcholine or the sn-2/sn-3 isomer of dipalmitoyl phosphatidylcholine [Bishop 2000]
Substrates and products in Salmonella enterica subsp. enterica serovar Typhimurium ATCC 700720: 1-oleoyl-2-palmitoyl-sn-glycero-3-phosphocholine + hexa-acyl lipid A -> 2-palmitoyl-sn-glycero-3-phosphocholine + hepta-acyl lipid A [Bishop 2000]

Protein in Bordetella bronchiseptica: pagP (Q7WFT9) [Preston 2003]
Natural substrates and products in Bordetella bronchiseptica: 1-palmitoyl-2-acyl-sn-glycero-3-phosphocholine + hexa-acyl lipid A -> 2-acyl-sn-glycero-3-phosphocholine + hepta-acyl lipid A [Preston 2003]; enzyme from Bordetella bronchiseptica transfers palmitates to the lipid A C-3' positions [Preston 2003]
Function in Bordetella bronchiseptica: physiological function (lipid A of a PagP mutant differs from wild-type lipid A by the absence of a palmitate group in secondary acylation at the C3' position. PagP mediates modification of the lipid A as part of the overall Bvg-mediated adaptation of this organism to changing environmental conditions. PagP is not required for the initial colonization of the mouse respiratory tract by Bordetella bronchiseptica, but is required for persistence of the organism within this organ) [Preston 2003]
Application in Bordetella bronchiseptica: medicine (PagP is not required for the initial colonization of the mouse respiratory tract by Bordetella bronchiseptica, but is required for persistence of the organism within this organ) [Preston 2003]

Protein in Bordetella parapertussis: pagP (Q7W4D1) [Hittle 2015]
Natural substrates and products in Bordetella parapertussis: 1-palmitoyl-2-acyl-sn-glycero-3-phosphocholine + hexa-acyl lipid A -> 2-acyl-sn-glycero-3-phosphocholine + hepta-acyl lipid A [Hittle 2015]; enzyme from Bordetella parapertussis transfers palmitates to the lipid A C-2 and C-3' positions [Hittle 2015]
Function in Bordetella parapertussis: physiological function (mutation of PagP results in a mutant strain with increased sensitivity to antimicrobial peptide killing and decreased endotoxicity) [Hittle 2015]

Protein in Bordetella bronchiseptica ATCC BAA-588: pagP (Q7WFT9) [Preston 2003]
Natural substrates and products in Bordetella bronchiseptica ATCC BAA-588: 1-palmitoyl-2-acyl-sn-glycero-3-phosphocholine + hexa-acyl lipid A -> 2-acyl-sn-glycero-3-phosphocholine + hepta-acyl lipid A [Preston 2003]; enzyme from Bordetella bronchiseptica transfers palmitates to the lipid A C-3' positions [Preston 2003]

References:
[Iyer 2015] Iyer, B.R.; Mahalakshmi, R. Residue-dependent thermodynamic cost and barrel plasticity balances activity in the PhoPQ-activated enzyme PagP of Salmonella typhimurium (2015), Biochemistry, 22, 5712-5722.
[Bishop 2000] Bishop, R.E.; Gibbons, H.S.; Guina, T.; Trent, M.S.; Miller, S.I.; Raetz, C.R. Transfer of palmitate from phospholipids to lipid A in outer membranes of gram-negative bacteria (2000), EMBO J., 19, 5071-5080.
[Hittle 2015] Hittle, L.E.; Jones, J.W.; Hajjar, A.M.; Ernst, R.K.; Preston, A. Bordetella parapertussis PagP mediates the addition of two palmitates to the lipopolysaccharide lipid A (2015), J. Bacteriol., 197, 572-580.
[Kawasaki 2005] Kawasaki, K.; Ernst, R.K.; Miller, S.I. Purification and characterization of deacylated and/or palmitoylated lipid A species unique to Salmonella enterica serovar Typhimurium (2005), J. Endotoxin Res., 11, 57-61.
[Preston 2003] Preston, A.; Maxim, E.; Toland, E.; Pishko, E.J.; Harvill, E.T.; Caroff, M.; Maskell, D.J. Bordetella bronchiseptica PagP is a Bvg-regulated lipid A palmitoyl transferase that is required for persistent colonization of the mouse respiratory tract (2003), Mol. Microbiol., 48, 725-736.
[Thaipisuttikul 2014] Thaipisuttikul, I.; Hittle, L.E.; Chandra, R.; Zangari, D.; Dixon, C.L.; Garrett, T.A.; Rasko, D.A.; Dasgupta, N.; Moskowitz, S.M.; Malmstroem, L.; Goodlett, D.R.; Miller, S.I.; Bishop, R.E.; Ernst, R.K. A divergent Pseudomonas aeruginosa palmitoyltransferase essential for cystic fibrosis-specific lipid A (2014), Mol. Microbiol., 91, 158-174.
[Hwang 2002] Hwang, P.M.; Choy, W.Y.; Lo, E.I.; Chen, L.; Forman-Kay, J.D.; Raetz, C.R.; Prive, G.G.; Bishop, R.E.; Kay, L.E. Solution structure and dynamics of the outer membrane enzyme PagP by NMR (2002), Proc. Natl. Acad. Sci. USA, 99, 13560-13565.
[Cuesta-Seijo 2010] Cuesta-Seijo, J.A.; Neale, C.; Khan, M.A.; Moktar, J.; Tran, C.D.; Bishop, R.E.; Pomes, R.; Prive, G.G. PagP crystallized from SDS/cosolvent reveals the route for phospholipid access to the hydrocarbon ruler (2010), Structure, 18, 1210-1219.